Relations of Homo sapiens WDR90 in Comparative Toxicogenomics Database, through Pathway Commons
Pathway Commons computed the links between genes from records about chemicals. Many just mean that two genes share a chemical or a treatment in the cited papers.

WDR90 has its expression controlled by INS [PMID 28628672].
WDR90 is affected by (-)-demecolcine [PMID 23649840]; 2,3,7,8-tetrachlorodibenzodioxine [PMID 22574217]; 2-methylcholine [PMID 21179406]; 3-isobutyl-1-methyl-7H-xanthine [PMID 28628672]; Arsenic [PMID 25304211]; Copper [PMID 20971185]; N(alpha)-methyl-L-tryptophan [PMID 31054353]; Vincristine [PMID 23649840]; acrolein [PMID 32699268, 32845096]; acrylamide [PMID 32763439]; alpha-pinene [PMID 32699268]; benzo[a]pyrene [PMID 27901495, 30157460]; bisphenol F [PMID 28628672]; caffeine [PMID 35688186]; cisplatin [PMID 27392435]; copper(II) sulfate [PMID 19549813]; dexamethasone [PMID 28628672]; doxorubicin [PMID 29803840]; indometacin [PMID 28628672]; methyl methanesulfonate [PMID 23649840]; ozone [PMID 32699268, 32845096]; polychlorobiphenyl [PMID 21334430]; propanal [PMID 26079696]; silicon dioxide [PMID 25895662]; sodium arsenite [PMID 29319823, 29361514, 34032870].
WDR90 is affected by sunitinib [PMID 31533062]; temozolomide [PMID 31758290]; urethane [PMID 28818685]; valproic acid [PMID 29154799]; volatile organic compound [PMID 32699268].